BRCA1
Type: protein
Organism: Homo sapiens
Identifier: P38398
Protein name: Breast cancer type 1 susceptibility protein

Targets:
BRCA1 up-regulates Cell_cycle_block (phenotype) (indirect). PMID 15549093
BRCA1 up-regulates DNA_repair (phenotype) (indirect). PMID 15549093
BRCA1 down-regulates Cell_cycle_progress (phenotype) (indirect). PMID 15549093
BRCA1 down-regulates the activity of ESR1 (indirect). PMID 11244506
BRCA1 up-regulates the activity of MRE11/RAD50/NBS1 (complex) by binding. PMID 10426999
BRCA1 down-regulates the activity of ACACA by binding; target modified by phosphorylation: ser1263. PMID 16698035
BRCA1 is a component of BRCA1-BARD1 complex (complex). PMID 25400280
BRCA1 destabilizes ERCC6 by polyubiquitination. PMID 21756275
BRCA1 increases the expression of ATM by transcriptional regulation (indirect). PMID 22832221
BRCA1 increases the expression of CDKN1B by transcriptional regulation (indirect). PMID 16331276
BRCA1 increases the expression of RNASEL by transcriptional regulation (indirect). PMID 15940267
BRCA1 represses the expression of CTSD by transcriptional regulation (indirect). PMID 11244506
BRCA1 represses the expression of FOXC2 by transcriptional regulation (indirect). PMID 22120723
BRCA1 represses the expression of HSPA5 by transcriptional regulation (indirect). PMID 18776923
BRCA1 represses the expression of TFF1 by transcriptional regulation (indirect). PMID 11244506
BRCA1 up-regulates the activity of FANCD2 by ubiquitination; acting in BRCA1-BARD1 complex. PMID 12485996
BRCA1 up-regulates the activity of MACROH2A1 by ubiquitination at Lys123. PMID 28564596
BRCA1 up-regulates RBBP8 by ubiquitination. PMID 16818604
BRCA1 stabilizes SAFB by ubiquitination. PMID 21950761
BRCA1 destabilizes AKT (protein family) by ubiquitination. PMID 19074868
BRCA1 destabilizes AKT1 by ubiquitination. PMID 19074868
BRCA1 destabilizes CDC25C by ubiquitination. PMID 23246971
BRCA1 destabilizes NSD2 by ubiquitination at Lys292. PMID 32826945
BRCA1 destabilizes TOP1 by ubiquitination. PMID 28415827